CLEC7A (Homo sapiens): relations recorded in Comparative Toxicogenomics Database
Pathway Commons computed the links between genes from records about chemicals. Many just mean that two genes share a chemical or a treatment in the cited papers.

CLEC7A changes the state of IL12B [PMID 18279049]; TNF [PMID 18279049].
CLEC7A controls consumption of leukotriene C4 [PMID 17030235].
CLEC7A is affected by (1->3)-beta-D-glucan [PMID 21329777]; Arsenic Trioxide [PMID 15725085]; Resveratrol [PMID 17938187]; all-trans-retinoic acid [PMID 16249480, 33167477]; benzo[a]pyrene [PMID 27901495]; bortezomib [PMID 20977926]; butyric acid [PMID 15196572]; cadmium atom [PMID 21120746]; chitosan [PMID 21329777]; cisplatin [PMID 27392435, 27594783]; disulfiram [PMID 32712770]; formaldehyde [PMID 23649840, 24304932, 27905399]; lipopolysaccharide [PMID 21329777, 24056979, 25613284]; nickel atom [PMID 23195993, 24768652, 25583101]; paracetamol [PMID 22230336]; paraquat [PMID 34097952]; protein kinase inhibitor [PMID 28003376]; succimer [PMID 26378955]; ziram [PMID 32712770].